Caption: Radiation induced IGF-1 selective resistance. Insulin-like growth factor-1 (IGF-1) is structurally similar to insulin. It can activate the IRS/PI3K/Akt pathway (PI3K dependent) and the Grb/Shc/MAPK pathway (PI3K independent) through IGF-R, IR, or the hybrid receptor. However, radiation can inhibit the anti-inflammatory and antioxidant stress of the IRS/PI3K/Akt signaling pathway but not inhibit the inflammatory MAPK kinase pathway, which leads to the transformation of the IGF-1 signal to the oxidation and inflammatory environment, which leads to selective resistance of IGF-1. ROS can also cause selective inhibition of IRS/PI3K/Akt pathway and even enhance the MAPK signaling pathway. IGF-1 selective resistance causes an imbalance between NO and ET-1 production, resulting in endothelial dysfunction, resulting in oxidative stress and inflammatory level and further leads to the occurrence and development of radiation-induced heart diseases.
Paper: Oxidative Stress in Radiation-Induced Cardiotoxicity. Zhang Ping, et al. Oxid Med Cell Longev. 2020;2020:3579143. PMC7071808, Figure 3
Pathway figure: Radiation induced IGF-1 selective resistance
